# ApoB mRNA editing enzyme complex

Organism: Rattus norvegicus
Source: CORUM
Cell line: liver
Purification: affinity chromatography technologies
Reference: PMID 10781591

In rat liver, ASP is apparently associated with KSRP, which may confer stability to the editing enzyme-complex with its substrate apoB RNA serving as an additional auxiliary component.

Subunits (3):
- A1cf (APOBEC1 complementation factor): APOBEC1 complementation factor
- Apobec1 (apolipoprotein B mRNA editing enzyme catalytic subunit 1): C->U-editing enzyme APOBEC-1
- Khsrp (KH-type splicing regulatory protein): Far upstream element-binding protein 2

Functions: mRNA modification; RNA binding
